Reaction: UDPglucuronate + Retinoate <-> UDP + all-trans-Retinoyl-beta-glucuronide (SABIO-RK)
Pathways: Retinol metabolism
KEGG Reaction: R02902
MetaNetX Reaction: MNXR147901

Homo sapiens: glucuronosyltransferase (EC 2.4.1.17). Source: 4-hydroxyretinoic acid, a novel substrate for human liver microsomal UDP-glucuronosyltransferase(s) and recombinant UGT2B7 (PMID 10702251).
  UDPglucuronate + Retinoate => UDP + all-trans-Retinoyl-beta-glucuronide; tissue liver; pH 7.5, 37 °C; Vmax/Km(Retinoate) 0.008483 l g^-1 s^-1, concentration(Retinoate) 1e-06 to 0.0002 M, Km(Retinoate) 1.5e-06 ± 1e-06 M, Vmax 1.273e-08 ± 2.833e-10 mol s^-1 g^-1, concentration(UDPglucuronate) 0.004 M
Homo sapiens: glucuronosyltransferase (EC 2.4.1.17), UGT2B7 (P16662). Source: 4-hydroxyretinoic acid, a novel substrate for human liver microsomal UDP-glucuronosyltransferase(s) and recombinant UGT2B7 (PMID 10702251).
  UDPglucuronate + Retinoate => all-trans-Retinoyl-beta-glucuronide + UDP; tissue liver; recombinant; pH 7.5, 37 °C; Vmax/Km(Retinoate) 0.0067 l g^-1 s^-1, concentration(UDPglucuronate) 0.004 M, concentration(Retinoate) 1e-06 to 0.0002 M, Km(Retinoate) 1.3e-06 ± 1e-06 M, Vmax 8.717e-09 ± 3.333e-10 mol s^-1 g^-1